Microglia development enabled by csf1ra Drer
Organism: Danio rerio
Type: Gene Ontology causal activity model

Activities:
1. activity of csf1ra [PMID 35713703]
   is causally upstream of or within microglia development [PMID 35713703]
2. activity of csf1ra [PMID 35713703]
   is causally upstream of or within regulation of myelination [PMID 35713703]
3. activity of csf1ra [PMID 35713703]
   is causally upstream of or within swimming behavior [PMID 35713703]
4. activity of csf1ra [PMID 35713703]
   is causally upstream of or within regulation of endocytosis [PMID 35713703]
Other statements:
- csf1ra
- microglia development
- molecular_function
- regulation of endocytosis

Gene products: csf1ra